# ephrin
Organism: Homo sapiens
Source: Almen2009, functional category of intercellular communication
Parent category: receptor

Members (10):
1. EPHA1, EPHA10, EPHA3, EPHA4, EPHA7, EPHA8, EPHB1, EPHB2, EPHB3, EPHB4